hsa-miR-199b-5p
Mus musculus, miRTarBase

Content: experimentally tested microRNA to target interactions; genes are those of the organism named

Weak evidence from HITS-CLIP聽, PMID 24038734 (1):
Map1b
